Relations of Homo sapiens GPNMB in Comparative Toxicogenomics Database, through Pathway Commons
Gene-to-gene relations here were derived automatically, often by joining two papers through a shared chemical. They need not mean that one gene acts on the other.

GPNMB has its expression controlled by INS [PMID 28628672]; NOG [PMID 27188386]; PIK3CA [PMID 20453058].
GPNMB is affected by (-)-demecolcine [PMID 23649840]; 1-chloro-2,4-dinitrobenzene [PMID 16314067]; 17beta-estradiol [PMID 19619570, 20823114, 21185374, 32145629]; 2,3,7,8-tetrachlorodibenzodioxine [PMID 19619570]; 2-palmitoylglycerol [PMID 37199045]; 3-isobutyl-1-methyl-7H-xanthine [PMID 28628672]; 4,4'-sulfonyldiphenol [PMID 28628672]; 5-azacytidine [PMID 20823114]; Arsenic [PMID 32525701]; Arsenic Trioxide [PMID 26705709, 27829220]; BKM120 [PMID 36139627]; Bisphenol B [PMID 34186270]; Copper [PMID 20971185]; Dasatinib [PMID 20579391]; N(alpha)-methyl-L-tryptophan [PMID 31054353]; Nicotine [PMID 23825647]; Salinomycin [PMID 19682730]; Vincristine [PMID 23649840]; aflatoxin B1 [PMID 30157460]; all-trans-retinoic acid [PMID 16249480, 33167477]; aristolochic acid A [PMID 33212167]; avobenzone [PMID 31016361]; beauvericin [PMID 32407736]; benzo[a]pyrene [PMID 27901495]; bicalutamide [PMID 15638997].
GPNMB is affected by bisphenol A [PMID 26063408, 27685785, 29275510, 31675489, 34186270, 37581432]; bisphenol F [PMID 34186270]; bucladesine [PMID 20823114]; cadmium dichloride [PMID 18974090, 25596134]; cadmium sulfate [PMID 18654764]; chloroacetaldehyde [PMID 25596134]; cidofovir anhydrous [PMID 25596134]; cisplatin [PMID 25596134, 27392435]; clodronic acid [PMID 25596134]; cobalt dichloride [PMID 18654764]; crocidolite asbestos [PMID 29553831]; cyclosporin A [PMID 20106945, 25562108, 25596134, 27989131]; dexamethasone [PMID 28628672]; dioxygen [PMID 25596134]; diuron [PMID 35967413]; dorsomorphin [PMID 27188386]; doxorubicin [PMID 28940058, 29803840, 30031762, 32289291]; enniatin [PMID 32407736]; etoposide [PMID 29397400]; formaldehyde [PMID 23649840]; indometacin [PMID 28628672]; iron dichloride [PMID 35984750]; lead(0) [PMID 28903495]; lead(II) chloride [PMID 18654764]; lucanthone [PMID 21148553].
GPNMB is affected by medroxyprogesterone acetate [PMID 20823114]; mercury dibromide [PMID 26272509, 27188386]; methamphetamine [PMID 25290377]; methylmercury chloride [PMID 34089799]; nickel atom [PMID 24768652]; nickel sulfate [PMID 16314067, 22714537]; p-chloromercuribenzoic acid [PMID 26272509, 27188386]; paracetamol [PMID 24126418, 26690555, 34724096]; phenylmercury acetate [PMID 26272509, 27188386]; polychlorobiphenyl [PMID 21334430]; polycyclic arene [PMID 30753342]; polymyxin B2 [PMID 32905824]; quercetin [PMID 21632981]; raloxifene hydrochloride [PMID 21185374]; resorcinol [PMID 22623647]; silicon dioxide [PMID 25895662]; sodium arsenite [PMID 21281968, 22714537, 29301061, 34032870]; sotorasib [PMID 36139627]; sunitinib [PMID 31533062]; temozolomide [PMID 31758290]; tert-butyl hydroperoxide [PMID 15336504]; trametinib [PMID 36139627]; trichostatin A [PMID 24935251]; triclosan [PMID 30510588]; troglitazone [PMID 19140230, 25596134].
GPNMB is affected by tungsten molecular entity [PMID 28666766]; urethane [PMID 28818685]; valproic acid [PMID 23179753, 27188386, 28001369, 29154799]; zoledronic acid [PMID 24714768].